The Implications of Relationships between Human Diseases and Metabolic Subpathways
The Implications of Relationships between Human Diseases and Metabolic Subpathways. Xia Li, et al. PLoS One. 2011;6(6):e21131. PMC3117879, F1

We constructed a DMSPN based on disease genes and pathway structure data. First, we obtained 15149 unique gene–disease associations after processing all terms of gene–disease associations in the Genetic Association Database (GAD). Second, for each disease, we used the “k-cliques” subpathway identification method to identify statistically significantly enriched subpathways with P-value<0.01, to generate disease–metabolic subpathway associations for each disease. Finally, we combined these disease–metabolic subpathway associations to form the DMSPN.
